MNXR144642: phosphatidylglycerol phosphate phosphatase A, yeast-specific, mitochondrial

Reaction: Phosphatidylglycerol (MNXM725992) + 100 phosphate (MNXM9) = Phosphatidylglycerophosphate (MNXM740943) + 100 H2O (WATER)
Not balanced or not checked.
Compounds:
- Phosphatidylglycerol (MNXM725992; seedM:cpd11652), C8H12O10P*2, charge -1, SMILES [*]C(=O)OC[C@H](COP(=O)([O-])OC[C@@H](O)CO)OC([*])=O
- phosphate (MNXM9; chebi:43474), HO4P, charge -2, SMILES [H]OP(=O)([O-])[O-]
- Phosphatidylglycerophosphate (MNXM740943; seedM:cpd11454), C8H11O13P2*2, charge -3, SMILES [*]C(=O)OC[C@H](COP(=O)([O-])OC[C@@H](O)COP(=O)([O-])[O-])OC([*])=O
- H2O (WATER; mnx:WATER), H2O, charge 0, SMILES [H]O[H]

The same reaction in each source database:
- ModelSEED rxn09542 (phosphatidylglycerol phosphate phosphatase A, yeast-specific, mitochondrial; PGPPAm_SC; phosphatidylglycerol phosphate phosphatase A, yeast-specific): H2O + 0.01 Phosphatidylglycerophosphate = Phosphate + 0.01 Phosphatidylglycerol
